Signed signalling graph, receptors to effectors. Organism: Homo sapiens.

PRKCQ activates (+) diglyceride; CHUK; MAPK8
NFKB1 (any of NFKB1, RELA) activates (+) NFKBIA; SOCS3
TNF activates (+) TNFRSF1B; TNFRSF1A
TNFRSF1A activates (+) TRADD
TRADD activates (+) TRAF2
TNFRSF1B activates (+) TRAF2
TRAF2 activates (+) CHUK; MAPK8; MTOR
MTOR inhibits (-) IRS1
MAPK8 (any of MAPK8, MAPK9, MAPK10) inhibits (-) IRS1
CHUK (any of CHUK, IKBKB, IKBKG) activates (+) NFKBIA
CHUK (any of CHUK, IKBKB, IKBKG) inhibits (-) IRS1
NFKBIA (any of NFKBIA, NFKBIB, NFKBIE) activates (+) Host-virus interaction
LEP activates (+) LEPR
ADIPOQ activates (+) ADIPOR1
ADIPOR1 (any of ADIPOR1, ADIPOR2) activates (+) PPARA; CAMKK2
RXRA (any of RXRA, RXRB, RXRG) activates (+) 9-cis-retinoic acid
AKT3 (any of AKT3, AKT1, AKT2) activates (+) ceramide
CD36 activates (+) fatty acid
STAT3 activates (+) POMC; SOCS3; CPT1C
STAT3 inhibits (-) PRKAG2; PPARGC1A
PPARGC1A activates (+) Biological rhythms
PRKAG2 (any of PRKAG2, PRKAG3, PRKAA1, PRKAA2, PRKAB1, PRKAB2, PRKAG1) activates (+) NPY; AGRP
SOCS3 inhibits (-) LEPR; IRS1; JAK2
LEPR activates (+) PPARA; CAMKK2; JAK2
JAK2 activates (+) STAT3; PTPN11
CAMKK2 (any of CAMKK2, STK11, CAMKK1) activates (+) PRKAG2
PRKAG2 (any of PRKAG2, PRKAG3, PRKAA1, PRKAA2, PRKAB1, PRKAB2, PRKAG1) activates (+) SLC2A1
PRKAG2 (any of PRKAG2, PRKAG3, PRKAA1, PRKAA2, PRKAB1, PRKAB2, PRKAG1) inhibits (-) PCK1; ACACB; G6PC
G6PC (any of G6PC1, G6PC2, G6PC3) activates (+) Gluconeogenesis
ACACB activates (+) CPT1C
PCK1 (any of PCK1, PCK2) activates (+) Gluconeogenesis
SLC2A1 (any of SLC2A1, SLC2A4) activates (+) Sugar transport
PPARA activates (+) long-chain fatty acid; CPT1C
CPT1C (any of CPT1C, CPT1A, CPT1B) activates (+) ACSL1
ACSL1 (any of ACSL1, ACSL3, ACSL4, ACSBG1, ACSL6, ACSL5, ACSBG2) activates (+) fatty acid

Genes (70): ACACB, ACSBG1, ACSBG2, ACSL1, ACSL3, ACSL4, ACSL5, ACSL6, ADIPOQ, ADIPOR1, ADIPOR2, AGRP, AKT1, AKT2, AKT3, CAMKK1, CAMKK2, CD36, CHUK, CPT1A, CPT1B, CPT1C, G6PC1, G6PC2, G6PC3, IKBKB, IKBKG, IRS1, IRS2, IRS4, JAK2, LEP, LEPR, MAPK10, MAPK8, MAPK9, MTOR, NFKB1, NFKBIA, NFKBIB, NFKBIE, NPY, PCK1, PCK2, POMC, PPARA, PPARGC1A, PRKAA1, PRKAA2, PRKAB1, PRKAB2, PRKAG1, PRKAG2, PRKAG3, PRKCQ, PTPN11, RELA, RXRA, RXRB, RXRG, SLC2A1, SLC2A4, SOCS3, STAT3, STK11, TNF, TNFRSF1A, TNFRSF1B, TRADD, TRAF2

Pathway: Adipocytokine signaling pathway